PIK3CD (Homo sapiens): relations recorded in PathBank
These relations were computed from reaction records, so a cited paper may support only one of the underlying steps.

PIK3CD catalyses a step that follows the step catalysed by INPP5D; INPP5E [PMID 7624799, 7713498, 7721860, 7761412, 8246984, 9113989 and 5 more]; PI4KA; PIP4K2A [PMID 164238, 1372019, 1374684, 1381348, 2174051, 2466336 and 133 more]; PIP5K1A [PMID 164238, 1372019, 1374684, 1381348, 2170402, 2174051 and 144 more]; SYNJ1 [PMID 7624799, 7713498, 7721860, 7761412, 8246984, 9113989 and 24 more].
PIK3CD catalyses a step that precedes the step catalysed by INPP5D [PMID 1372019, 1374684, 1381348, 2174051, 2466336, 2833705 and 135 more]; INPP5E [PMID 2174051, 7624799, 7713498, 8246984, 9113989, 10358929 and 3 more]; PIP5K1A [PMID 1850246, 1851250, 2174884, 7624799, 7628435, 7713498 and 26 more]; SYNJ1 [PMID 2174051, 7624799, 7713498, 8246984, 8552192, 9113989 and 3 more].